# The Retinal Degeneration B Protein (RdgB) Family (TC 9.A.78)

Transporter Classification Database family. Class 9: Incompletely Characterized Transport Systems; subclass 9.A: Recognized transporters of unknown biochemical mechanism. 7 transport systems.

9.A.78.1.1  Membrane-associated phosphatidylinositol transfer protein 1, PITPNM1, of 1244 aas and possibly 8 TMSs in a 4 + 4 TMS arrangement. It catalyzes the transfer of phosphatidylinositol (PI) between membranes (Garner et al. 2012, Fullwood et al. 1999). It binds PI, phosphatidylcholine (PC) and phosphatidic acid (PA) with the binding affinity order of PI > PA > PC (Garner et al. 2012) and regulates RHOA activity while playing a role in cytoskeleton remodeling (Tian et al. 2002). It is necessary for normal completion of cytokinesis (Litvak et al. 2004) and plays a role in maintaining normal diacylglycerol levels in the Golgi apparatus (Litvak et al. 2005). It seems to be necessary for maintaining the normal structure of the endoplasmic reticulum and the Golgi apparatus (Amarilio et al. 2005) and is required for protein export from the endoplasmic reticulum and the Golgi (Litvak et al. 2005). It binds calcium ions (Lev et al. 1999).
Example: PITPNM1 of Homo sapiens
Substrates: calcium(2+), phosphoinositide
Protein: PITPNM1 (O00562) - Membrane-associated phosphatidylinositol transfer protein 1 - Homo sapiens (Human) - 3 TMS

9.A.78.1.2  Protein retinal degeneration B, RdgB, of 1259 aas, possibly with a central 8 TMSs unit in a 4 + 4 TMS arrangement. It catalyzes the transfer of phosphatidylinositol (PI) and phosphatidic acid (PA) between membranes (Garner et al. 2012). It may control the phosphatidylinositol concentration in transport vesicles from the subrhabdomeric cisternae (SRC) to the rhabdomere as well as functioning as a calcium transporter (Vihtelic et al. 1991). Lipid transfer proteins mediate the transfer of lipids between organelle membranes, and the loss of function of these proteins has been linked to neurodegeneration. In Drosophila photoreceptors, depletion of retinal degeneration B (RDGB), a phosphatidylinositol transfer protein, leads to defective phototransduction and retinal degeneration. RDGB is localized to membrane contact sites through the interaction of its FFAT motif with the ER integral protein VAP. To identify regulators of RDGB function in vivo, Mishra et al. 2024 depleted more than 300 VAP-interacting proteins and identified a set of 52 suppressors of rdgB. The molecular identity of these suppressors indicates a role of novel lipids in regulating RDGB function and of transcriptional and ubiquitination processes in mediating retinal degeneration in rdgB. The human homologs of several of these molecules have been implicated in neurodevelopmental diseases, underscoring the importance of VAP-mediated processes in these disorders.
Example: RdgB of Drosophila melanogaster (Fruit fly)
Substrates: calcium(2+), phosphoinositide, phosphatidic acid
Protein: rdgB (P43125) - Protein retinal degeneration B - Drosophila melanogaster (Fruit fly) - 2 TMS

9.A.78.1.3  Phospholipase DDHD1 isoform X3 of 621 aas and possibly 4 C-terminal TMSs.
Example: DDHD1 of Leptonychotes weddellii
Substrates: phospholipid
Protein: XP_030886315.1 - phospholipase DDHD1 isoform X3 - Leptonychotes weddellii

9.A.78.1.4  Phospholipase DDHD2 isoform X5 of 732 aas and ? TMSs.
Example: DDHD2.5 of Oryzias melastigma
Protein: XP_024131787.1 - phospholipase DDHD2 isoform X5 - Oryzias melastigma

9.A.78.1.5  Putative phosphatase of 995 aas and possibly 4 central TMSs.
Example: Phosphatase of Colletotrichum viniferum
Protein: KAF4923135.1 - putative phospholipase - Colletotrichum viniferum

9.A.78.1.6  DDHD-domain-containing protein of 677 aas and possibly 4 central TMSs.
Example: Possible phosphatase of Fragilariopsis cylindrus
Protein: OEU07837 - Fragilariopsis cylindrus

9.A.78.1.7  Phosphatidylinositol transfer protein, PITP, of 271 aas (Hsu et al. 2025).
Example: PITP of Homo sapiens
Substrates: phosphoinositide
Protein: BAA06277 - BAA06277.1 phosphatidylinositol transfer protein - Homo sapiens